Reaction catalysed:
- RX + glutathione = an S-substituted glutathione + a halide anion + H(+)
Rhea reactions: RX + glutathione = an S-substituted glutathione + a halide anion + H(+) (RHEA:16437); 1-chloro-2,4-dinitrobenzene + glutathione = 2,4-dinitrophenyl-S-glutathione + chloride + H(+) (RHEA:51220)
Cofactors recorded on its proteins: glutathione (16), Mn(2+) (2), pyridoxal 5'-phosphate (1)
Pathways recorded on its proteins:
- Lipid metabolism; prostaglandin biosynthesis (7)
- Mycotoxin biosynthesis (6)
- Amino-acid degradation; L-phenylalanine degradation; acetoacetate and fumarate from L-phenylalanine (5)
- Secondary metabolite biosynthesis (4)
- Pigment biosynthesis; anthocyanin biosynthesis (1)

Swiss-Prot proteins (338 in 101 organisms):
- Alternaria alternata (Alternaria rot fungus) (Torula alternata): Q6R4B4
- Anopheles gambiae (African malaria mosquito): GstD1 (O77462), GstD1 (O77473), GstD1 (Q93112), GstD1 (Q93113), GstD2 (Q94999), GstD7 (O76483), GstS1 (P46428)
- Antechinus stuartii (Brown marsupial mouse): P80894
- Aplysia californica (California sea hare): P81124
- Arabidopsis thaliana (Mouse-ear cress): DHAR1 (Q9FWR4), DHAR2 (Q9FRL8), DHAR3 (Q8LE52), DHAR4 (Q9FG59), P42769, GSTF2 (P46422), GSTF3 (Q9SLM6), GSTF4 (Q84TK0), GSTF5 (Q9SRY6), GSTF6 (P42760), GSTF7 (Q9SRY5), GSTF8 (Q96266), GSTF9 (O80852), GSTF10 (P42761), GSTF11 (Q96324), GSTF12 (Q9FE46), GSTF13 (Q9LZI9), GSTF14 (Q9C6C8), GSTL1 (Q6NLB0), GSTL2 (Q9M2W2), GSTL3 (Q9LZ06), GSTT1 (Q9ZRT5), GSTT2 (Q8L727), GSTT3 (Q9FHE1), GSTU1 (Q9ZW30), GSTU2 (Q9ZW29), GSTU3 (Q9ZW28), GSTU4 (Q9ZW27), GSTU5 (P46421), GSTU6 (Q9ZW26), GSTU7 (Q9ZW24), GSTU8 (Q9SR36), GSTU9 (Q9FUT0), GSTU10 (Q9CA57), GSTU11 (Q9CAS6), GSTU12 (Q6NMS0), GSTU13 (Q9FUS6), GSTU14 (Q9FUT1), GSTU15 (Q9LQ48), GSTU16 (Q9XIF8), GSTU17 (Q9FUS8), GSTU18 (Q9FUS9), GSTU19 (Q9ZRW8), GSTU20 (Q8L7C9), GSTU21 (F4IA73), GSTU22 (Q8GYM1), GSTU23 (Q9M9F1), GSTU24 (Q9SHH6), GSTU25 (Q9SHH7), GSTU26 (Q9SHH8), GSTU27 (Q9LZG7), GSTU28 (Q9C8M3), GSTZ1 (Q9ZVQ3), GSTZ2 (Q9ZVQ4), TCHQD (O80662)
- Asaphis dichotoma: P83246
- Ascaris suum (Pig roundworm) (Ascaris lumbricoides): GST1 (P46436), GST2 (P48429)
- Aspergillus fumigatus (strain ATCC MYA-4609 / CBS 101355 / FGSC A1100 / Af293) (Neosartorya fumigata): gliG (A4GYZ0)
- Aspergillus oryzae (strain ATCC 42149 / RIB 40) (Yellow koji mold): aclG (Q2UPB2)
- Aspergillus terreus (strain NIH 2624 / FGSC A1156): ataIMG (Q0CS62)
- Blattella germanica (German cockroach) (Blatta germanica): O18598
- Bos taurus (Bovine): GSTA1 (Q28035), GSTA2 (O18879), GSTA4 (Q5E9G0), GSTM1 (Q9N0V4), GSTP1 (P28801), GSTT1 (Q2NL00), LANCL1 (F1MVX2), MGST1 (Q64L89), MGST2 (Q2KJG4), PTGES (Q95L14)
- Brassica oleracea var. italica (Broccoli): P48438
- Brucella anthropi (Ochrobactrum anthropi): gst (P81065)
- Bufo bufo (European toad) (Rana bufo): P81942, P83325
- Caenorhabditis briggsae: gsto-2 (A8XT16)
- Caenorhabditis elegans: gst-2 (O16115), gst-36 (Q09607), gst-3 (O16116), gst-4 (Q21355), gst-5 (Q09596), gst-6 (P91252), gst-7 (P91253), gst-8 (P91254), gst-9 (Q21743), gstk-1 (Q09652), gstk-2 (Q18973), gsto-1 (P34345), gsto-2 (P34277), gst-1 (P10299), gst-10 (Q9N4X8)
- Canis lupus familiaris (Dog) (Canis familiaris): PTGES (A0SYQ0)
- Capra hircus (Goat): GSTP1 (Q9TTY8)
- Cavia porcellus (Guinea pig): P81706, GSTM1 (P16413)
- Claviceps purpurea (strain 20.1) (Ergot fungus) (Sphacelia segetum): tcpG (M1W426)
- Clonostachys rogersoniana: verG (A0A1U9YI21)
- Coccidioides immitis (strain RS) (Valley fever fungus): CIMG_01314 (D2YW48)
- Cricetulus longicaudatus (Long-tailed dwarf hamster): Q00285, GSTP1 (P46424)
- Danio rerio (Zebrafish) (Brachydanio rerio): lancl1 (Q90ZL2)
- Dermatophagoides pteronyssinus (European house dust mite): P46419
- Dianthus caryophyllus (Carnation) (Clove pink): GST1 (P28342), GST2 (Q03425)
- Dicentrarchus labrax (European seabass) (Morone labrax): P82607, P82608
- Dictyostelium discoideum (Social amoeba): gsta1 (Q55FF3), gsta2-1 (Q556G3), gsta3 (Q54VI4), gsta4 (Q86AU1), gsta5 (Q54QV7), mgst (Q54GA9)
- Dirofilaria immitis (Canine heartworm): P46426
- Drosophila erecta (Fruit fly): GstD1 (P30104)
- Drosophila mauritiana (Fruit fly): GstD1 (P67804)
- Drosophila melanogaster (Fruit fly): GstD1 (P20432), GstD2 (Q9VG98), GstD4 (Q9VG96), GstD5 (Q9VG95), GstD6 (Q9VG94), GstD7 (Q9VG93), GstE14 (Q7JYX0), GstS1 (P41043), GstZ1 (Q9VHD3), GstZ2 (Q9VHD2)
- Drosophila sechellia (Fruit fly): GstD1 (P30106)
- Drosophila simulans (Fruit fly): GstD1 (P67805)
- Drosophila teissieri (Fruit fly): GstD1 (P30107)
- Drosophila yakuba (Fruit fly): GstD1 (P30108)
- Equus caballus (Horse): PTGES (Q8HZJ2)
- Escherichia coli (strain K12): gstA (P0A9D2), gstB (P0ACA7), yfcF (P77544)
- Escherichia coli O157:H7: gstA (P0A9D3)
- Escherichia coli O6:H1 (strain CFT073 / ATCC 700928 / UPEC): gstB (P0ACA8)
- Escovopsis weberi: etpG (A0A0M8N8I0)
- Euphorbia esula (Leafy spurge): P57108
- Fasciola hepatica (Liver fluke): P30112, P31670, P31671, P56598
- Gallus gallus (Chicken): P20137, Q08392, Q08393, P26697, GSTM2 (P20136), GSTT1 (P20135), HPGDS (O73888)
- Glycine max (Soybean) (Glycine hispida): GST3 (P46417), HSP26-A (P32110)
- Haemophilus influenzae (strain ATCC 51907 / DSM 11121 / KW20 / Rd): gst (P44521)
- Homo sapiens (Human): GSTT2 (P0CG29), GSTA1 (P08263), GSTA2 (P09210), GSTA3 (Q16772), GSTA4 (O15217), GSTA5 (Q7RTV2), GSTK1 (Q9Y2Q3), GSTM1 (P09488), GSTM2 (P28161), GSTM3 (P21266), GSTM4 (Q03013), GSTM5 (P46439), GSTO1 (P78417), GSTO2 (Q9H4Y5), GSTP1 (P09211), GSTT1 (P30711), GSTT2B (P0CG30), GSTT4 (A0A1W2PR19), HPGDS (O60760), LANCL1 (O43813), GSTZ1 (O43708), MGST1 (P10620), MGST2 (Q99735), PTGES (O14684)
- Hyoscyamus muticus (Egyptian henbane): P46423
- Hypomyces subiculosus (Nectria subiculosa): hpm2 (B3FWR8)
- Lactiplantibacillus plantarum (Lactobacillus plantarum): C0HLL7
- Leptosphaeria maculans (Blackleg fungus) (Phoma lingam): sirG (Q6Q882)
- Lucilia cuprina (Green bottle fly) (Australian sheep blowfly): GST1 (P42860)
- Macaca fascicularis (Crab-eating macaque) (Cynomolgus monkey): GSTM1 (Q9TSM5), GSTM2 (Q9TSM4), PTGES (Q6PWL6)
- Macaca fuscata fuscata (Japanese macaque): GSTM2 (Q9BEB0), GSTM3 (Q9BEA9)
- Macaca mulatta (Rhesus macaque): GSTP1 (Q28514)
- Manduca sexta (Tobacco hawkmoth) (Tobacco hornworm): GST2 (P46429), GST1 (P46430)
- Mesocricetus auratus (Golden hamster): GSTM5 (P86214), P30116, GSTP1 (Q60550)
- Mus musculus (Mouse): Gsta1 (P13745), Gsta2 (P10648), Gsta3 (P30115), Gsta4 (P24472), Gstk1 (Q9DCM2), Gstm1 (P10649), Gstm2 (P15626), Gstm3 (P19639), Gstm4 (Q8R5I6), Gstm5 (P48774), Gstm6 (O35660), Gstm7 (Q80W21), Gsto1 (O09131), Gsto2 (Q8K2Q2), Gstp1 (P19157), Gstp2 (P46425), Gstt1 (Q64471), Gstt2 (Q61133), Gstt3 (Q99L20), Gstt4 (Q9D4P7), Hpgds (Q9JHF7), Lancl1 (O89112), Gstz1 (Q9WVL0), Mgst1 (Q91VS7), Mgst2 (A2RST1), Ptges (Q9JM51)
- Musca domestica (House fly): Gst1 (P28338), Gst2 (P46431), Gst3 (P46432), Gst4 (P46433), P46437
- Nicotiana plumbaginifolia (Leadwort-leaved tobacco) (Tex-Mex tobacco): MSR-1 (P50471)
- Nicotiana tabacum (Common tobacco): PARB (P30109), APIC (P46440), Q03662, Q03663, Q03664, Q03666, PARA (P25317), PARC (P49332)
- Nothocricetulus migratorius (Gray dwarf hamster) (Cricetulus migratorius): GSTP1 (P47954)
- Nototodarus sloanii (Wellington flying squid) (Ommastrephes sloanei): P46088
- Onchocerca volvulus: GST1 (P46434), GST2 (P46427)
- Oryctolagus cuniculus (Rabbit): Q08863, Q08862, P46409
- Oryza sativa subsp. indica (Rice): GSTU1 (A2XMN2)
- Oryza sativa subsp. japonica (Rice): DHAR1 (Q65XA0), DHAR2 (Q67UK9), GSTF1 (O65857), GSTF2 (O82451), GSTU1 (Q10CE7), GSTU6 (Q06398)
- Penicillium shearii (Eupenicillium shearii): kpbN (P9WEC9)
- Pichia kudriavzevii (Yeast) (Issatchenkia orientalis): GSTY2 (P30102)
- Plasmodium falciparum (isolate 3D7): GST (Q8ILQ7)
- Plasmodium vivax: GST (Q0ZS46)
- Plasmodium yoelii yoelii: GST (Q7REH6)
- Pleuronectes platessa (European plaice): P30568
- Pongo abelii (Sumatran orangutan) (Pongo pygmaeus abelii): GSTM2 (Q5R8E8), GSTP1 (Q5R8R5)
- Populus euphratica (Euphrates poplar): P84983, P84984
- Proteus mirabilis: gstB (P15214)
- Pseudomonas aeruginosa (strain ATCC 15692 / DSM 22644 / CIP 104116 / JCM 14847 / LMG 12228 / 1C / PRS 101 / PAO1): fosA (Q9I4K6)
- Pseudomonas fluorescens: P83001
- Pseudomonas putida (Arthrobacter siderocapsulatus): P82996
- Pseudomonas putida (strain ATCC 700007 / DSM 6899 / JCM 31910 / BCRC 17059 / LMG 24140 / F1): Pput_0205 (P82998)
- Pseudomonas sp. (strain CF600): P82997
- Pseudomonas sp. (strain M1): P82999, P83000
- Rattus norvegicus (Rat): Gsta1 (P00502), Gsta2 (P04903), Gsta3 (P04904), Gsta4 (P14942), Gsta5 (P46418), Gsta6 (Q6AXY0), Gstk1 (P24473), Gstm1 (P04905), Gstm2 (P08010), Gstm4 (Q5BK56), Gstm5 (Q9Z1B2), Gstm7 (P08009), Gsto1 (Q9Z339), Gsto2 (Q6AXV9), Gstp1 (P04906), Gstt1 (Q01579), Gstt2 (P30713), Gstt4 (Q4V8E6), Hpgds (O35543), Lancl1 (Q9QX69), Gstz1 (P57113), Mgst1 (P08011), Ptges (Q9JHF3)
- Saccharomyces cerevisiae (strain ATCC 204508 / S288c) (Baker's yeast): GRX1 (P25373), GRX2 (P17695), GTT1 (P40582), GTT2 (Q12390), GTO1 (P48239), ECM4 (P36156), GTO3 (Q04806)
- Scedosporium apiospermum (Pseudallescheria apiosperma): BoyG (A0A084GDU7)
- Schistosoma bovis (Blood fluke): P30114
- Schistosoma haematobium (Blood fluke): P30113
- Schistosoma japonicum (Blood fluke): P08515, P26624
- Schistosoma mansoni (Blood fluke): P15964, Smp_102070 (P35661), GST28 (P09792)
- Schizosaccharomyces pombe (strain 972 / ATCC 24843) (Fission yeast): gst1 (Q9Y7Q2), gst2 (O59827), gst3 (Q9P6M1), gst4 (O94524), SPCC1183.02 (O74830), SPBC460.02c (B5BP46)
- Serratia marcescens: fosA (Q56415), P22416
- Shigella flexneri: gstB (P0ACA9)
- Silene vulgaris (Bladder campion) (Silene cucubalus): GST (Q04522)
- Solanum tuberosum (Potato): PRP1 (P32111)
- Sus scrofa (Pig): P51781, GSTO1 (Q9N1F5), GSTP1 (P80031), MGST1 (P79382)
- Triticum aestivum (Wheat): GSTA1 (P30110), GSTA2 (P30111), GSTZ1 (O04437)
- Tyrophagus putrescentiae (Mold mite) (Acarus putrescentiae): M1RIR6
- Xanthomonas campestris pv. campestris (strain ATCC 33913 / DSM 3586 / NCPPB 528 / LMG 568 / P 25): gst (P45875)
- Xenopus laevis (African clawed frog): gstp1 (Q8JFZ2)
- Zea mays (Maize): Q9FQA3, GST1 (P12653), GST3 (P04907), GST4 (P46420), BZ2 (P50472)

This is EC 2.5.1.18, glutathione transferase.
Other names: glutathione S-alkyltransferase; glutathione S-aralkyltransferase; glutathione S-aryltransferase; S-(hydroxyalkyl)glutathione lyase
Class: Transferases (EC 2.-.-.-) > Transferring alkyl or aryl groups, other than methyl groups (EC 2.5.-.-) > Transferring alkyl or aryl groups, other than methyl groups (EC 2.5.1.-)
Comments:
- A group of enzymes of broad specificity.
- R may be an aliphatic, aromatic or heterocyclic group; X may be a sulfate, nitrile or halide group.
- Also catalyzes the addition of aliphatic epoxides and arene oxides to glutathione, the reduction of polyol nitrate by glutathione to polyol and nitrile, certain isomerization reactions and disulfide interchange.
- Formerly EC 1.8.6.1, EC 2.5.1.12, EC 2.5.1.13, EC 2.5.1.14 and EC 4.4.1.7.
